Reaction: NADH + 2 (2E,6E)-farnesyl diphosphate + H(+) = 2 diphosphate + squalene + NAD(+)
Mass and charge balanced.

The same reaction in each source database:
- Rhea: 2 (2E,6E)-farnesyl diphosphate + NADH + H(+) = squalene + 2 diphosphate + NAD(+)
- ModelSEED: NADH + 2 Farnesyldiphosphate = NAD + 2 PPi + H+ + Supraene

Names: squalene synthase; RXN-13162.c.metaexp.NAD_NADH
EC numbers: 2.5.1.21 (squalene synthase)
Source identifiers: Rhea 32299, ModelSEED rxn37182
MetaNetX MNXR166760
